IL2 signaling events mediated by PI3K (part 1 of 2)
Source: NCI Pathway Interaction Database, through Pathway Commons. Organism: Homo sapiens.
Genes (81): ABI1, ABI2, ADAP1, AKT1, AKT2, AKT3, APC, ARAP3, ARF6, ARFGAP1, ARHGEF4, BCL2, BCL2L1, BRK1, BTK, CALM1, CALM2, CALM3, CHN2, CYFIP2, CYTH1, CYTH2, CYTH3, DOK1, E2F1, EIF3A, EPS8, FOXO3, GAB1, GAB2, GRB2, GSN, HRAS, HSP90AA1, IL2, IL2RA, IL2RB, IL2RG, ITK, JAK1, JAK3, KRAS, LCK, MTOR, MYB, MYC, NCKAP1, NFATC2, NFKB1, NRAS, PDPK1, PIK3CA, PIK3R1, PRKCA, PRKCB, PRKCD, PRKCE, PRKCG, PRKCH, PRKCQ, PRKCZ, PRRT2, PTPN11, RAC1, RASGRP1, RASGRP2, RELA, RPS6, RPS6KB1, RRAS, SGK1, SGMS1, SHC1, SMPD1, SOS1, TERT, TRPC3, UGCG, VAV2, WASF1, WASF2
Small molecules (9): 3',5'-cyclic AMP; Ca ++; Ceramide; GTP; Lecithin; Phosphatidylcholine; UDP-D-glucose; glucosylceramide; sphingosine 1-phosphate
The pairs below are inferred automatically from reactions and complexes. Any citations are for those, not for the pair itself.

Network:
Ca ++ affects CALM1 [PMID 9852580, 15381065, 15628869]; CALM2, CALM3 [PMID 9852580]; NFATC2 [PMID 1377362, 1715516, 7543780, 7608202, 10788511, 11030334 and 3 more].
GTP affects AKT1 [PMID 8524413, 8617294, 8978681, 9065430, 9108028, 9109420 and 14 more].
3',5'-cyclic AMP affects RPS6KB1 [PMID 1614535, 7528328, 7760801, 9162082].
sphingosine 1-phosphate affects RAC1 [PMID 7627555, 9808620, 9854026, 9860979, 10640397, 10727406 and 50 more].
AKT1 changes the state of FOXO3 [PMID 10102273, 10358075, 10910908, 10995739, 11154281, 11875118 and 90 more]; MTOR [PMID 1614535, 10499523, 10567225, 10843732, 10910062, 11352916 and 154 more]; RAC1 [PMID 7627555, 9808620, 9860979, 10617634, 10727406, 11257116 and 45 more].
CALM1 changes the state of NFATC2 [PMID 1377362, 1715516, 7543780, 8631904, 8799126, 10860980 and 5 more]; RPS6KB1 [PMID 1614535, 6285339, 7528328, 7760801, 9162082, 12724328].
Each of CALM2, CALM3 changes the state of NFATC2 [PMID 1377362, 1715516, 7543780, 11030334, 12021260, 15121840]; RPS6KB1 [PMID 1614535, 6285339, 7528328, 7760801, 9162082, 12724328].
GAB1 changes the state of ABI1 [PMID 1374684, 1381348, 1652056, 2466336, 2833705, 7543144 and 163 more]; ABI2, WASF1 [PMID 1374684, 1381348, 1652056, 2466336, 2833705, 7543144 and 151 more]; ADAP1 [PMID 1652056, 7982920, 8052307, 9029085, 9307042, 9593664 and 24 more]; AKT1 [PMID 1374684, 1381348, 1652056, 2466336, 2833705, 7543144 and 193 more]; AKT2 [PMID 1374684, 1381348, 1652056, 2466336, 2833705, 7543144 and 149 more]; AKT3 [PMID 1374684, 1381348, 1652056, 2466336, 2833705, 7543144 and 144 more]; APC, ARHGEF4 [PMID 1652056, 7982920, 8052307, 9029085, 9307042, 9593664 and 24 more]; ARAP3 [PMID 1652056, 7982920, 8052307, 9029085, 9307042, 9593664 and 24 more]; ARF6 [PMID 1652056, 7982920, 8052307, 9029085, 9307042, 9593664 and 27 more]; BRK1, CYFIP2, NCKAP1, WASF2 [PMID 1374684, 1381348, 1652056, 2466336, 2833705, 7543144 and 159 more]; BTK [PMID 1374684, 1381348, 1652056, 2466336, 2833705, 7543144 and 159 more]; CYTH1 [PMID 1652056, 7982920, 8052307, 9029085, 9072969, 9307042 and 25 more]; CYTH2 [PMID 1652056, 7982920, 8052307, 9029085, 9072969, 9307042 and 27 more]; CYTH3 [PMID 1652056, 7982920, 8052307, 9029085, 9072969, 9307042 and 28 more]; DOK1 [PMID 1652056, 7982920, 8052307, 9029085, 9307042, 9593664 and 25 more]; EPS8 [PMID 1652056, 7982920, 8052307, 9029085, 9307042, 9593664 and 29 more]; GSN [PMID 1652056, 7982920, 8052307, 8744948, 9029085, 9307042 and 24 more]; HRAS [PMID 1549362, 1652056, 2116237, 2121370, 2833817, 7637787 and 55 more]; ITK [PMID 1374684, 1381348, 1652056, 2466336, 2833705, 7543144 and 147 more]; MTOR [PMID 1652056, 7982920, 8052307, 9029085, 9307042, 9593664 and 27 more]; PDPK1 [PMID 1374684, 1381348, 1652056, 2466336, 2833705, 7543144 and 147 more]; PIK3CA [PMID 1375946, 1381348, 1652056, 1718989, 7499247, 7513258 and 70 more]; RAC1 [PMID 1374684, 1381348, 1652056, 2466336, 2833705, 7479768 and 354 more]; SGK1 [PMID 1652056, 7982920, 8052307, 9029085, 9307042, 9593664 and 25 more]; SOS1 [PMID 1374684, 1381348, 1652056, 2466336, 2833705, 7543144 and 167 more]; VAV2 [PMID 1374684, 1381348, 1652056, 2466336, 2833705, 7543144 and 155 more].
GAB2 changes the state of ABI1 [PMID 1374684, 1381348, 1652056, 2466336, 2833705, 7543144 and 163 more]; ABI2, WASF1 [PMID 1374684, 1381348, 1652056, 2466336, 2833705, 7543144 and 151 more]; ADAP1 [PMID 1652056, 7982920, 8052307, 9029085, 9307042, 9593664 and 24 more]; AKT1 [PMID 1374684, 1381348, 1652056, 2466336, 2833705, 7543144 and 193 more]; AKT2 [PMID 1374684, 1381348, 1652056, 2466336, 2833705, 7543144 and 149 more]; AKT3 [PMID 1374684, 1381348, 1652056, 2466336, 2833705, 7543144 and 144 more]; APC, ARHGEF4 [PMID 1652056, 7982920, 8052307, 9029085, 9307042, 9593664 and 24 more]; ARAP3 [PMID 1652056, 7982920, 8052307, 9029085, 9307042, 9593664 and 24 more]; ARF6 [PMID 1652056, 7982920, 8052307, 9029085, 9307042, 9593664 and 27 more]; BRK1, CYFIP2, NCKAP1, WASF2 [PMID 1374684, 1381348, 1652056, 2466336, 2833705, 7543144 and 159 more]; BTK [PMID 1374684, 1381348, 1652056, 2466336, 2833705, 7543144 and 159 more]; CYTH1 [PMID 1652056, 7982920, 8052307, 9029085, 9072969, 9307042 and 25 more]; CYTH2 [PMID 1652056, 7982920, 8052307, 9029085, 9072969, 9307042 and 27 more]; CYTH3 [PMID 1652056, 7982920, 8052307, 9029085, 9072969, 9307042 and 28 more]; DOK1 [PMID 1652056, 7982920, 8052307, 9029085, 9307042, 9593664 and 25 more]; EPS8 [PMID 1652056, 7982920, 8052307, 9029085, 9307042, 9593664 and 29 more]; GAB1 [PMID 1374684, 1381348, 1652056, 2466336, 2833705, 7543144 and 147 more]; GSN [PMID 1652056, 7982920, 8052307, 8744948, 9029085, 9307042 and 24 more]; HRAS [PMID 1460037, 1532814, 1549362, 1604323, 1652056, 2116237 and 74 more]; ITK [PMID 1374684, 1381348, 1652056, 2466336, 2833705, 7543144 and 147 more]; MTOR [PMID 1652056, 7982920, 8052307, 9029085, 9307042, 9593664 and 27 more]; PDPK1 [PMID 1374684, 1381348, 1652056, 2466336, 2833705, 7543144 and 146 more]; PIK3CA [PMID 1652056, 7982920, 8052307, 9029085, 9307042, 9593664 and 23 more]; PRKCZ [PMID 1334462, 2196173, 7737351, 9029085, 10082559, 10891480 and 3 more]; RAC1 [PMID 1374684, 1381348, 1652056, 2466336, 2833705, 7543144 and 194 more]; SGK1 [PMID 1652056, 7982920, 8052307, 9029085, 9307042, 9593664 and 25 more]; SGMS1, SMPD1, UGCG [PMID 15271800]; SOS1 [PMID 1374684, 1381348, 1652056, 2466336, 2833705, 7543144 and 166 more]; VAV2 [PMID 1374684, 1381348, 1652056, 2466336, 2833705, 7543144 and 155 more].
GRB2 changes the state of ABI1 [PMID 1372019, 1374684, 1381348, 1652056, 2466336, 2833705 and 168 more]; ABI2, WASF1 [PMID 1372019, 1374684, 1381348, 1652056, 2466336, 2833705 and 156 more]; ADAP1 [PMID 1652056, 7982920, 8052307, 9029085, 9307042, 9593664 and 24 more]; AKT1 [PMID 1372019, 1374684, 1381348, 1652056, 2466336, 2833705 and 198 more]; AKT2 [PMID 1372019, 1374684, 1381348, 1652056, 2466336, 2833705 and 154 more]; AKT3 [PMID 1372019, 1374684, 1381348, 1652056, 2466336, 2833705 and 149 more]; APC, ARHGEF4 [PMID 1652056, 7982920, 8052307, 9029085, 9307042, 9593664 and 24 more]; ARAP3 [PMID 1652056, 7982920, 8052307, 9029085, 9307042, 9593664 and 24 more]; ARF6 [PMID 1652056, 7982920, 8052307, 9029085, 9307042, 9593664 and 27 more]; BRK1, CYFIP2, NCKAP1, WASF2 [PMID 1372019, 1374684, 1381348, 1652056, 2466336, 2833705 and 164 more]; BTK [PMID 1372019, 1374684, 1381348, 1652056, 2466336, 2833705 and 157 more]; CYTH1 [PMID 1652056, 7982920, 8052307, 9029085, 9072969, 9307042 and 25 more]; CYTH2 [PMID 1652056, 7982920, 8052307, 9029085, 9072969, 9307042 and 27 more]; CYTH3 [PMID 1652056, 7982920, 8052307, 9029085, 9072969, 9307042 and 28 more]; DOK1 [PMID 1652056, 7982920, 8052307, 9029085, 9307042, 9593664 and 26 more]; EPS8, SOS1 [PMID 1652056, 7982920, 8052307, 9029085, 9307042, 9593664 and 29 more]; GAB1 [PMID 1652056, 7982920, 8052307, 9029085, 9307042, 9593664 and 33 more]; GSN [PMID 1652056, 7982920, 8052307, 8744948, 9029085, 9307042 and 24 more]; HRAS [PMID 1371879, 1377053, 1379346, 1460037, 1532814, 1549362 and 247 more]; ITK [PMID 1652056, 7518558, 7982920, 8052307, 8629002, 8630736 and 29 more]; MTOR [PMID 1614535, 1652056, 7982920, 8052307, 9029085, 9307042 and 30 more]; PDPK1 [PMID 1372019, 1374684, 1381348, 1652056, 2466336, 2833705 and 151 more]; PIK3CA [PMID 1375946, 1381348, 1652056, 1718989, 7499247, 7513258 and 62 more]; PRKCZ [PMID 1334462, 2196173, 7612269, 7737351, 8034732, 9029085 and 8 more]; RAC1 [PMID 1372019, 1374684, 1381348, 1652056, 2466336, 2833705 and 328 more]; SGK1 [PMID 1652056, 7982920, 8052307, 9029085, 9307042, 9593664 and 25 more]; SGMS1, SMPD1, UGCG [PMID 15271800]; VAV2 [PMID 1372019, 1374684, 1381348, 1652056, 2466336, 2833705 and 150 more].
HRAS changes the state of ABI1 [PMID 1652056, 7982920, 8052307, 9029085, 9307042, 9593664 and 38 more]; ABI2, WASF1 [PMID 1652056, 7982920, 8052307, 9029085, 9307042, 9593664 and 25 more]; ADAP1 [PMID 1652056, 7982920, 8052307, 9029085, 9307042, 9593664 and 24 more]; AKT1 [PMID 1652056, 7637810, 7982920, 8052307, 8524413, 8617294 and 63 more]; AKT2, AKT3 [PMID 1652056, 7982920, 8052307, 9029085, 9307042, 9512493 and 24 more]; APC, ARHGEF4 [PMID 1652056, 7982920, 8052307, 9029085, 9307042, 9593664 and 24 more]; ARAP3 [PMID 1652056, 7982920, 8052307, 9029085, 9307042, 9593664 and 24 more]; ARF6 [PMID 1652056, 7982920, 8052307, 9029085, 9307042, 9593664 and 27 more]; BRK1, CYFIP2, NCKAP1 [PMID 1652056, 7982920, 8052307, 9029085, 9307042, 9593664 and 35 more]; BTK, ITK [PMID 1652056, 7982920, 8052307, 9029085, 9307042, 9326591 and 24 more]; CYTH1 [PMID 1652056, 7982920, 8052307, 9029085, 9072969, 9307042 and 25 more]; CYTH2 [PMID 1652056, 7982920, 8052307, 9029085, 9072969, 9307042 and 27 more]; CYTH3 [PMID 1652056, 7982920, 8052307, 9029085, 9072969, 9307042 and 28 more]; DOK1 [PMID 1652056, 7982920, 8052307, 9029085, 9307042, 9593664 and 25 more]; EPS8, SOS1 [PMID 1652056, 7982920, 8052307, 9029085, 9307042, 9593664 and 29 more]; GAB1 [PMID 1652056, 7982920, 8052307, 9029085, 9307042, 9593664 and 28 more]; GSN [PMID 1652056, 7982920, 8052307, 8744948, 9029085, 9307042 and 24 more]; MTOR [PMID 1652056, 7982920, 8052307, 9029085, 9307042, 9593664 and 27 more]; PDPK1 [PMID 1652056, 7982920, 8052307, 9029085, 9307042, 9593664 and 25 more]; PIK3CA [PMID 1375946, 1381348, 1652056, 1718989, 7499247, 7513258 and 55 more]; RAC1 [PMID 1652056, 7627555, 7982920, 8052307, 9029085, 9307042 and 67 more]; SGK1 [PMID 1652056, 7982920, 8052307, 9029085, 9307042, 9593664 and 25 more]; VAV2 [PMID 1652056, 7982920, 8052307, 9029085, 9307042, 9438848 and 25 more]; WASF2 [PMID 1652056, 7982920, 8052307, 9029085, 9307042, 9593664 and 34 more].
IL2 changes the state of ABI1 [PMID 1652056, 7982920, 8052307, 9029085, 9307042, 9593664 and 38 more]; ABI2, WASF1 [PMID 1652056, 7982920, 8052307, 9029085, 9307042, 9593664 and 25 more]; ADAP1 [PMID 1652056, 7982920, 8052307, 9029085, 9307042, 9593664 and 24 more]; AKT1 [PMID 1652056, 7637810, 7982920, 8052307, 8524413, 8617294 and 64 more]; AKT2, AKT3 [PMID 1652056, 7982920, 8052307, 9029085, 9307042, 9512493 and 24 more]; APC, ARHGEF4 [PMID 1652056, 7982920, 8052307, 9029085, 9307042, 9593664 and 24 more]; ARAP3 [PMID 1652056, 7982920, 8052307, 9029085, 9307042, 9593664 and 24 more]; ARF6 [PMID 1652056, 7982920, 8052307, 9029085, 9307042, 9593664 and 27 more]; BRK1, CYFIP2, NCKAP1 [PMID 1652056, 7982920, 8052307, 9029085, 9307042, 9593664 and 35 more]; BTK, ITK [PMID 1652056, 7982920, 8052307, 9029085, 9307042, 9326591 and 24 more]; CYTH1 [PMID 1652056, 7982920, 8052307, 9029085, 9072969, 9307042 and 25 more]; CYTH2 [PMID 1652056, 7982920, 8052307, 9029085, 9072969, 9307042 and 27 more]; CYTH3 [PMID 1652056, 7982920, 8052307, 9029085, 9072969, 9307042 and 28 more]; DOK1 [PMID 1652056, 7982920, 8052307, 9029085, 9307042, 9593664 and 25 more]; EPS8, SOS1 [PMID 1652056, 7982920, 8052307, 9029085, 9307042, 9593664 and 29 more]; GAB1 [PMID 1652056, 7982920, 8052307, 9029085, 9307042, 9593664 and 28 more]; GSN [PMID 1652056, 7982920, 8052307, 8744948, 9029085, 9307042 and 24 more]; HRAS [PMID 1371879, 1377053, 1460037, 1532814, 1549362, 1569084 and 160 more]; MTOR [PMID 1652056, 7982920, 8052307, 9029085, 9307042, 9593664 and 28 more]; PDPK1 [PMID 1652056, 7982920, 8052307, 9029085, 9307042, 9593664 and 25 more]; PIK3CA [PMID 1652056, 7629060, 7982920, 8034624, 8052307, 9029085 and 31 more]; PRKCZ [PMID 7737351, 9029085, 10082559, 10891480, 12183455]; RAC1 [PMID 1652056, 7627555, 7982920, 8052307, 9029085, 9307042 and 67 more]; SGK1 [PMID 1652056, 7982920, 8052307, 9029085, 9307042, 9593664 and 25 more]; SGMS1, SMPD1, UGCG [PMID 15271800]; VAV2 [PMID 1652056, 7982920, 8052307, 9029085, 9307042, 9438848 and 25 more]; WASF2 [PMID 1652056, 7982920, 8052307, 9029085, 9307042, 9593664 and 34 more].
Each of IL2RA, IL2RB changes the state of ABI1 [PMID 1652056, 7982920, 8052307, 9029085, 9307042, 9593664 and 38 more]; ABI2, WASF1 [PMID 1652056, 7982920, 8052307, 9029085, 9307042, 9593664 and 25 more]; ADAP1 [PMID 1652056, 7982920, 8052307, 9029085, 9307042, 9593664 and 24 more]; AKT1 [PMID 1652056, 7637810, 7982920, 8052307, 8524413, 8617294 and 63 more]; AKT2, AKT3 [PMID 1652056, 7982920, 8052307, 9029085, 9307042, 9512493 and 24 more]; APC, ARHGEF4 [PMID 1652056, 7982920, 8052307, 9029085, 9307042, 9593664 and 24 more]; ARAP3 [PMID 1652056, 7982920, 8052307, 9029085, 9307042, 9593664 and 24 more]; ARF6 [PMID 1652056, 7982920, 8052307, 9029085, 9307042, 9593664 and 27 more]; BRK1, CYFIP2, NCKAP1 [PMID 1652056, 7982920, 8052307, 9029085, 9307042, 9593664 and 35 more]; BTK, ITK [PMID 1652056, 7982920, 8052307, 9029085, 9307042, 9326591 and 24 more]; CYTH1 [PMID 1652056, 7982920, 8052307, 9029085, 9072969, 9307042 and 25 more]; CYTH2 [PMID 1652056, 7982920, 8052307, 9029085, 9072969, 9307042 and 27 more]; CYTH3 [PMID 1652056, 7982920, 8052307, 9029085, 9072969, 9307042 and 28 more]; DOK1 [PMID 1652056, 7982920, 8052307, 9029085, 9307042, 9593664 and 25 more]; EPS8, SOS1 [PMID 1652056, 7982920, 8052307, 9029085, 9307042, 9593664 and 29 more]; GAB1 [PMID 1652056, 7982920, 8052307, 9029085, 9307042, 9593664 and 28 more]; GSN [PMID 1652056, 7982920, 8052307, 8744948, 9029085, 9307042 and 24 more]; HRAS [PMID 1371879, 1377053, 1460037, 1532814, 1549362, 1569084 and 160 more]; MTOR [PMID 1652056, 7982920, 8052307, 9029085, 9307042, 9593664 and 27 more]; PDPK1 [PMID 1652056, 7982920, 8052307, 9029085, 9307042, 9593664 and 25 more]; PIK3CA [PMID 1652056, 7629060, 7982920, 8034624, 8052307, 9029085 and 31 more]; PRKCZ [PMID 7737351, 9029085, 10082559, 10891480, 12183455]; RAC1 [PMID 1652056, 7627555, 7982920, 8052307, 9029085, 9307042 and 67 more]; SGK1 [PMID 1652056, 7982920, 8052307, 9029085, 9307042, 9593664 and 25 more]; SGMS1, SMPD1, UGCG [PMID 15271800]; VAV2 [PMID 1652056, 7982920, 8052307, 9029085, 9307042, 9438848 and 25 more]; WASF2 [PMID 1652056, 7982920, 8052307, 9029085, 9307042, 9593664 and 34 more].
IL2RG changes the state of ABI1 [PMID 1652056, 7982920, 8052307, 9029085, 9307042, 9593664 and 38 more]; ABI2, WASF1 [PMID 1652056, 7982920, 8052307, 9029085, 9307042, 9593664 and 25 more]; ADAP1 [PMID 1652056, 7982920, 8052307, 9029085, 9307042, 9593664 and 24 more]; AKT1 [PMID 1652056, 7637810, 7982920, 8052307, 8524413, 8617294 and 63 more]; AKT2, AKT3 [PMID 1652056, 7982920, 8052307, 9029085, 9307042, 9512493 and 24 more]; APC, ARHGEF4 [PMID 1652056, 7982920, 8052307, 9029085, 9307042, 9593664 and 24 more]; ARAP3 [PMID 1652056, 7982920, 8052307, 9029085, 9307042, 9593664 and 24 more]; ARF6 [PMID 1652056, 7982920, 8052307, 9029085, 9307042, 9593664 and 27 more]; BRK1, CYFIP2, NCKAP1 [PMID 1652056, 7982920, 8052307, 9029085, 9307042, 9593664 and 35 more]; BTK, ITK [PMID 1652056, 7982920, 8052307, 9029085, 9307042, 9326591 and 24 more]; CYTH1 [PMID 1652056, 7982920, 8052307, 9029085, 9072969, 9307042 and 25 more]; CYTH2 [PMID 1652056, 7982920, 8052307, 9029085, 9072969, 9307042 and 27 more]; CYTH3 [PMID 1652056, 7982920, 8052307, 9029085, 9072969, 9307042 and 28 more]; DOK1 [PMID 1652056, 7982920, 8052307, 9029085, 9307042, 9593664 and 25 more]; EPS8, SOS1 [PMID 1652056, 7982920, 8052307, 9029085, 9307042, 9593664 and 29 more]; GAB1 [PMID 1652056, 7982920, 8052307, 9029085, 9307042, 9593664 and 28 more]; GSN [PMID 1652056, 7982920, 8052307, 8744948, 9029085, 9307042 and 24 more]; HRAS [PMID 1371879, 1377053, 1460037, 1532814, 1549362, 1569084 and 160 more]; MTOR [PMID 1652056, 7982920, 8052307, 9029085, 9307042, 9593664 and 27 more]; PDPK1 [PMID 1652056, 7982920, 8052307, 9029085, 9307042, 9593664 and 25 more]; PIK3CA [PMID 1652056, 7499365, 7629060, 7675087, 7982920, 8034624 and 39 more]; PRKCZ [PMID 7737351, 9029085, 10082559, 10891480, 12183455]; RAC1 [PMID 1652056, 7627555, 7982920, 8052307, 9029085, 9307042 and 67 more]; SGK1 [PMID 1652056, 7982920, 8052307, 9029085, 9307042, 9593664 and 25 more]; SGMS1, SMPD1, UGCG [PMID 15271800]; VAV2 [PMID 1652056, 7982920, 8052307, 9029085, 9307042, 9438848 and 25 more]; WASF2 [PMID 1652056, 7982920, 8052307, 9029085, 9307042, 9593664 and 34 more].
JAK1 changes the state of ABI1 [PMID 1652056, 7982920, 8052307, 9029085, 9307042, 9593664 and 38 more]; ABI2, WASF1 [PMID 1652056, 7982920, 8052307, 9029085, 9307042, 9593664 and 25 more]; ADAP1 [PMID 1652056, 7982920, 8052307, 9029085, 9307042, 9593664 and 24 more]; AKT1 [PMID 1652056, 7637810, 7982920, 8052307, 8524413, 8617294 and 66 more]; AKT2, AKT3 [PMID 1652056, 7982920, 8052307, 9029085, 9307042, 9512493 and 27 more]; APC, ARHGEF4 [PMID 1652056, 7982920, 8052307, 9029085, 9307042, 9593664 and 24 more]; ARAP3 [PMID 1652056, 7982920, 8052307, 9029085, 9307042, 9593664 and 24 more]; ARF6 [PMID 1652056, 7982920, 8052307, 9029085, 9307042, 9593664 and 27 more]; BRK1, CYFIP2, NCKAP1 [PMID 1652056, 7982920, 8052307, 9029085, 9307042, 9593664 and 35 more]; BTK [PMID 1652056, 7530500, 7982920, 8052307, 9029085, 9178903 and 26 more]; CYTH1 [PMID 1652056, 7982920, 8052307, 9029085, 9072969, 9307042 and 25 more]; CYTH2 [PMID 1652056, 7982920, 8052307, 9029085, 9072969, 9307042 and 27 more]; CYTH3 [PMID 1652056, 7982920, 8052307, 9029085, 9072969, 9307042 and 28 more]; DOK1 [PMID 1652056, 7982920, 8052307, 9029085, 9307042, 9593664 and 25 more]; EPS8 [PMID 1652056, 7982920, 8052307, 9029085, 9307042, 9593664 and 29 more]; GAB1 [PMID 1652056, 7982920, 8052307, 9029085, 9307042, 9593664 and 30 more]; GSN [PMID 1652056, 7982920, 8052307, 8744948, 9029085, 9307042 and 24 more]; HRAS [PMID 1371879, 1377053, 1460037, 1532814, 1549362, 1569084 and 160 more]; ITK [PMID 1652056, 7982920, 8052307, 9029085, 9307042, 9326591 and 24 more]; MTOR [PMID 1652056, 7982920, 8052307, 9029085, 9307042, 9593664 and 27 more]; PDPK1 [PMID 1652056, 7982920, 8052307, 9029085, 9307042, 9593664 and 25 more]; PIK3CA [PMID 1375946, 1381348, 1652056, 1718989, 7499247, 7499365 and 71 more]; PRKCZ [PMID 7737351, 9029085, 10082559, 10891480, 12183455]; RAC1 [PMID 1652056, 7627555, 7982920, 8052307, 9029085, 9307042 and 67 more]; SGK1 [PMID 1652056, 7982920, 8052307, 9029085, 9307042, 9593664 and 25 more]; SGMS1, SMPD1, UGCG [PMID 15271800]; SOS1 [PMID 1652056, 7982920, 8052307, 9029085, 9307042, 9593664 and 31 more]; VAV2 [PMID 1652056, 7982920, 8052307, 9029085, 9307042, 9438848 and 25 more]; WASF2 [PMID 1652056, 7982920, 8052307, 9029085, 9307042, 9593664 and 34 more].
JAK3 changes the state of ABI1 [PMID 1652056, 7982920, 8052307, 9029085, 9307042, 9593664 and 38 more]; ABI2, WASF1 [PMID 1652056, 7982920, 8052307, 9029085, 9307042, 9593664 and 25 more]; ADAP1 [PMID 1652056, 7982920, 8052307, 9029085, 9307042, 9593664 and 24 more]; AKT1 [PMID 1652056, 7637810, 7982920, 8052307, 8524413, 8617294 and 66 more]; AKT2, AKT3 [PMID 1652056, 7982920, 8052307, 9029085, 9307042, 9512493 and 27 more]; APC, ARHGEF4 [PMID 1652056, 7982920, 8052307, 9029085, 9307042, 9593664 and 24 more]; ARAP3 [PMID 1652056, 7982920, 8052307, 9029085, 9307042, 9593664 and 24 more]; ARF6 [PMID 1652056, 7982920, 8052307, 9029085, 9307042, 9593664 and 27 more]; BRK1, CYFIP2, NCKAP1 [PMID 1652056, 7982920, 8052307, 9029085, 9307042, 9593664 and 35 more]; BTK, ITK [PMID 1652056, 7982920, 8052307, 9029085, 9307042, 9326591 and 24 more]; CYTH1 [PMID 1652056, 7982920, 8052307, 9029085, 9072969, 9307042 and 25 more]; CYTH2 [PMID 1652056, 7982920, 8052307, 9029085, 9072969, 9307042 and 27 more]; CYTH3 [PMID 1652056, 7982920, 8052307, 9029085, 9072969, 9307042 and 28 more]; DOK1 [PMID 1652056, 7982920, 8052307, 9029085, 9307042, 9593664 and 25 more]; EPS8, SOS1 [PMID 1652056, 7982920, 8052307, 9029085, 9307042, 9593664 and 29 more]; GAB1 [PMID 1652056, 7982920, 8052307, 9029085, 9307042, 9593664 and 28 more]; GSN [PMID 1652056, 7982920, 8052307, 8744948, 9029085, 9307042 and 24 more]; HRAS [PMID 1371879, 1377053, 1460037, 1532814, 1549362, 1569084 and 160 more]; MTOR [PMID 1652056, 7982920, 8052307, 9029085, 9307042, 9593664 and 27 more]; PDPK1 [PMID 1652056, 7982920, 8052307, 9029085, 9307042, 9593664 and 25 more]; PIK3CA [PMID 1652056, 7499365, 7629060, 7675087, 7982920, 8034624 and 39 more]; PRKCZ [PMID 7737351, 9029085, 10082559, 10891480, 12183455]; RAC1 [PMID 1652056, 7627555, 7982920, 8052307, 9029085, 9307042 and 67 more]; SGK1 [PMID 1652056, 7982920, 8052307, 9029085, 9307042, 9593664 and 25 more]; SGMS1, SMPD1, UGCG [PMID 15271800]; VAV2 [PMID 1652056, 7982920, 8052307, 9029085, 9307042, 9438848 and 25 more]; WASF2 [PMID 1652056, 7982920, 8052307, 9029085, 9307042, 9593664 and 34 more].
KRAS changes the state of ABI1 [PMID 1652056, 7982920, 8052307, 9029085, 9307042, 9593664 and 38 more]; ABI2, WASF1 [PMID 1652056, 7982920, 8052307, 9029085, 9307042, 9593664 and 25 more]; ADAP1 [PMID 1652056, 7982920, 8052307, 9029085, 9307042, 9593664 and 24 more]; AKT1 [PMID 1652056, 7637810, 7982920, 8052307, 8524413, 8617294 and 63 more]; AKT2, AKT3 [PMID 1652056, 7982920, 8052307, 9029085, 9307042, 9512493 and 24 more]; APC, ARHGEF4 [PMID 1652056, 7982920, 8052307, 9029085, 9307042, 9593664 and 24 more]; ARAP3 [PMID 1652056, 7982920, 8052307, 9029085, 9307042, 9593664 and 24 more]; ARF6 [PMID 1652056, 7982920, 8052307, 9029085, 9307042, 9593664 and 27 more]; BRK1, CYFIP2, NCKAP1 [PMID 1652056, 7982920, 8052307, 9029085, 9307042, 9593664 and 35 more]; BTK, ITK [PMID 1652056, 7982920, 8052307, 9029085, 9307042, 9326591 and 24 more]; CYTH1 [PMID 1652056, 7982920, 8052307, 9029085, 9072969, 9307042 and 25 more]; CYTH2 [PMID 1652056, 7982920, 8052307, 9029085, 9072969, 9307042 and 27 more]; CYTH3 [PMID 1652056, 7982920, 8052307, 9029085, 9072969, 9307042 and 28 more]; DOK1 [PMID 1652056, 7982920, 8052307, 9029085, 9307042, 9593664 and 25 more]; EPS8, SOS1 [PMID 1652056, 7982920, 8052307, 9029085, 9307042, 9593664 and 29 more]; GAB1 [PMID 1652056, 7982920, 8052307, 9029085, 9307042, 9593664 and 28 more]; GSN [PMID 1652056, 7982920, 8052307, 8744948, 9029085, 9307042 and 24 more]; HRAS [PMID 1549362, 1652056, 2116237, 2121370, 2833817, 7637787 and 55 more]; MTOR [PMID 1652056, 7982920, 8052307, 9029085, 9307042, 9593664 and 28 more]; PDPK1 [PMID 1652056, 7982920, 8052307, 9029085, 9307042, 9593664 and 25 more]; PIK3CA [PMID 1652056, 7982920, 8052307, 9029085, 9307042, 9593664 and 23 more]; RAC1 [PMID 1652056, 7627555, 7982920, 8052307, 9029085, 9307042 and 67 more]; SGK1 [PMID 1652056, 7982920, 8052307, 9029085, 9307042, 9593664 and 25 more]; VAV2 [PMID 1652056, 7982920, 8052307, 9029085, 9307042, 9438848 and 25 more]; WASF2 [PMID 1652056, 7982920, 8052307, 9029085, 9307042, 9593664 and 34 more].
LCK changes the state of ABI1 [PMID 1374684, 1381348, 1652056, 2466336, 2833705, 7543144 and 163 more]; ABI2, WASF1 [PMID 1374684, 1381348, 1652056, 2466336, 2833705, 7543144 and 151 more]; ADAP1 [PMID 1652056, 7982920, 8052307, 9029085, 9307042, 9593664 and 24 more]; AKT1 [PMID 1374684, 1381348, 1652056, 2466336, 2833705, 7543144 and 186 more]; AKT2 [PMID 1374684, 1381348, 1652056, 2466336, 2833705, 7543144 and 152 more]; AKT3 [PMID 1374684, 1381348, 1652056, 2466336, 2833705, 7543144 and 147 more]; APC, ARHGEF4 [PMID 1652056, 7982920, 8052307, 9029085, 9307042, 9593664 and 24 more]; ARAP3 [PMID 1652056, 7982920, 8052307, 9029085, 9307042, 9593664 and 24 more]; ARF6 [PMID 1652056, 7982920, 8052307, 9029085, 9307042, 9593664 and 27 more]; BRK1, CYFIP2, NCKAP1, WASF2 [PMID 1374684, 1381348, 1652056, 2466336, 2833705, 7543144 and 159 more]; BTK [PMID 1374684, 1381348, 1652056, 1708307, 2466336, 2833705 and 166 more]; CYTH1 [PMID 1652056, 7982920, 8052307, 9029085, 9072969, 9307042 and 25 more]; CYTH2 [PMID 1652056, 7982920, 8052307, 9029085, 9072969, 9307042 and 27 more]; CYTH3 [PMID 1652056, 7982920, 8052307, 9029085, 9072969, 9307042 and 28 more]; DOK1 [PMID 1652056, 7982920, 8052307, 9029085, 9307042, 9593664 and 26 more]; EPS8 [PMID 1652056, 7982920, 8052307, 9029085, 9307042, 9593664 and 29 more]; GAB1 [PMID 1374684, 1381348, 1652056, 2466336, 2833705, 7543144 and 147 more]; GSN [PMID 1652056, 7982920, 8052307, 8744948, 9029085, 9307042 and 24 more]; HRAS [PMID 1379346, 1460037, 1532814, 1549362, 1652056, 1708307 and 110 more]; ITK [PMID 1374684, 1381348, 1652056, 2466336, 2833705, 7524075 and 162 more]; MTOR [PMID 1652056, 7982920, 8052307, 9029085, 9307042, 9593664 and 27 more]; PDPK1 [PMID 1374684, 1381348, 1652056, 2466336, 2833705, 7543144 and 146 more]; PIK3CA [PMID 1652056, 7544353, 7629060, 7982920, 8034624, 8034711 and 38 more]; PRKCZ [PMID 7737351, 9029085, 10082559, 10891480, 12183455]; RAC1 [PMID 1374684, 1381348, 1652056, 2466336, 2833705, 7543144 and 207 more]; SGK1 [PMID 1652056, 7982920, 8052307, 9029085, 9307042, 9593664 and 25 more]; SGMS1, SMPD1, UGCG [PMID 15271800]; SOS1 [PMID 1374684, 1381348, 1652056, 1708307, 2466336, 2833705 and 177 more]; VAV2 [PMID 1374684, 1381348, 1652056, 1708307, 2466336, 2833705 and 163 more].